Organism: Bordetella parapertussis (strain 12822 / ATCC BAA-587 / NCTC 13253)

Sub-pathway: protein N(6)-(lipoyl)lysine from octanoyl-[acyl-carrier-protein]
Step 1 of 2: Octanoyltransferase, gene lipB (BPP0169), UniProt Q7W223, EC 2.3.1.181
  octanoyl-[ACP] + L-lysyl-[protein] = N(6)-octanoyl-L-lysyl-[protein] + holo-[ACP] + H(+) [RHEA:17665]
  Location: Cytoplasm
  Evidence for the pathway: by sequence model
Step 2 of 2: Lipoyl synthase, gene lipA (BPP0170), UniProt Q7W222, EC 2.8.1.8
  [[Fe-S] cluster scaffold protein carrying a second [4Fe-4S](2+) cluster] + N(6)-octanoyl-L-lysyl-[protein] + 2 oxidized [2Fe-2S]-[ferredoxin] + 2 S-adenosyl-L-methionine + 4 H(+) = [[Fe-S] cluster scaffold protein] + N(6)-[(R)-dihydrolipoyl]-L-lysyl-[protein] + 4 Fe(3+) + 2 hydrogen sulfide + 2 5'-deoxyadenosine + 2 L-methionine + 2 reduced [2Fe-2S]-[ferredoxin] [RHEA:16585]
  Cofactors: [4Fe-4S] cluster
  Location: Cytoplasm
  Function: Catalyzes the radical-mediated insertion of two sulfur atoms into the C-6 and C-8 positions of the octanoyl moiety bound to the lipoyl domains of lipoate-dependent enzymes, thereby converting the octanoylated domains into lipoylated derivatives.
  Evidence for the pathway: by sequence model

Pathway: protein lipoylation via endogenous pathway (protein modification) in Bordetella parapertussis (strain 12822 / ATCC BAA-587 / NCTC 13253).
